# dynein light chain LC8-type
KEGG ortholog K10418
Symbol: DYNLL

## Pathways
* Phagosome (map04145)
* IgSF CAM signaling (map04517)
* Motor proteins (map04814)
* Vasopressin-regulated water reabsorption (map04962)
* Salmonella infection (map05132)

## Functional classification
* KEGG Orthology (KO) > Brite Hierarchies > Protein families: signaling and cellular processes > Cilium and associated proteins
* KEGG Orthology (KO) > Brite Hierarchies > Protein families: signaling and cellular processes > Cytoskeleton proteins
* Cilium and associated proteins > Motile cilia and associated proteins > Dynein arm
* Cytoskeleton proteins > Eukaryotic cytoskeleton proteins > Microtubules > Tubulin-binding proteins > Dyneins

## Genes in model organisms
* Homo sapiens (human): DYNLL2, DYNLL1
* Mus musculus (house mouse): BC048507, Dynll1, Dynll2
* Drosophila melanogaster (fruit fly): Cdlc2, ctp
* Caenorhabditis elegans (nematode): dlc-2, dlc-1, dlc-3, dlc-4
* Saccharomyces cerevisiae (budding yeast): DYN2
* Arabidopsis thaliana (thale cress): AT1G23220, AT1G52245, AT3G16120, AT4G15930, AT4G27360, AT5G20110
* Rattus norvegicus (rat): Dynll2, Dynll1
* Danio rerio (zebrafish): dynll2a, dynll1, dynll2b
* Schizosaccharomyces pombe (fission yeast): dlc2
* Oryza sativa japonica (Japanese rice): 107278228, 4324564, 4325617, 4327718, 4328975, 4329776, 4336067, 9267530

## References
* Rayala SK et al. Functional regulation of oestrogen receptor pathway by the dynein light chain 1. EMBO Rep 6:538-44 (2005) doi:10.1038/sj.embor.7400417
